LINC01445 (Homo sapiens): relations recorded in Comparative Toxicogenomics Database

LINC01445 is affected by sodium arsenite [PMID 29301061].